Enterovirus RNA-directed RNA polymerase
KEGG ortholog K00985
EC: 2.7.7.48

## Pathways
* Viral genome structure (map03230)
* Viral replication (map03240)
* Virion - Enterovirus (map03263)

## Functional classification
* KEGG Orthology (KO) > Brite Hierarchies > Viral protein families > Viral proteins
* Enzymes > 2. Transferases > 2.7  Transferring phosphorus-containing groups > 2.7.7  Nucleotidyltransferases > 2.7.7.48  RNA-directed RNA polymerase
* Viral proteins > +ssRNA viruses > Enterovirus

## Cross-references
* GO: 0003968

## References
* Pathak HB et al. Structure-function relationships of the RNA-dependent RNA polymerase from poliovirus (3Dpol). A surface of the primary oligomerization domain functions in  capsid precursor processing and VPg uridylylation. J Biol Chem 277:31551-62 (2002) doi:10.1074/jbc.M204408200
